inhibition of matrix metalloproteinases

Organism: Homo sapiens
Source: BioCarta (as imported by the Pathway Interaction Database) reckpathway

Outcomes:
- degradation: activated by: MMP-2 (MMP2)
- degradation: inhibitors (-): RECK
- degradation: inhibitors (-): TIMP1
- degradation: inhibitors (-): TIMP4
- degradation: inhibitors (-): TIMP3
- degradation: inhibitors (-): TIMP2
- degradation: activated by: MMP-9 (MMP9)

Steps (the source gives no order; links and order are inferred where one step's product is used by another):

(1) Complex assembly
Equation: TIMP2/ProMMP-2 -> TIMP2 [extracellular region] + ProMMP-2 [extracellular region]
Catalysed by: MT1-MMP (MMP14)
Inhibitors (-): RECK
Where:
  TIMP2/ProMMP-2 = complex of TIMP2, ProMMP-2
Followed by: step 2, degradation

(2)
Equation: ProMMP-2 -> MMP-2 (MMP2)
Location: extracellular region
Inhibitors (-): RECK
Followed by: degradation

(3) Transport
Equation: ProMMP-9 [cytoplasm] -> ProMMP-9 [extracellular region]
Inhibitors (-): RECK
Followed by: step 4

(4)
Equation: ProMMP-9 -> MMP-9 (MMP9)
Location: extracellular region
Followed by: degradation

Members (8): MMP14, MMP2, MMP9, RECK, TIMP1, TIMP2, TIMP3, TIMP4